MNXR97863: Enoyl-[acyl-carrier-protein] reductase (NADH) (C4:0 forming)(mitochondrial)

Reaction: NADH + But-2-enoyl-[acyl-carrier protein] = NAD(+) + Butyryl-ACP (n-C4:0ACP)
Not balanced or not checked.
Compounds:
- NADH (MNXM10; chebi:57945), C21H27N7O14P2, charge -2, SMILES NC(=O)C1=CN([C@@H]2O[C@H](COP(=O)([O-])OP(=O)([O-])OC[C@H]3O[C@@H](N4C=NC5=C4N=CN=C5N)[C@H](O)[C@@H]3O)[C@@H](O)[C@H]2O)C=CC1
- But-2-enoyl-[acyl-carrier protein] (MNXM728705; biggM:but2eACP), C15H25N2O8PS*, charge -1, SMILES [*]OP(=O)([O-])OCC(C)(C)C(O)C(=O)NCCC(=O)NCCSC(=O)C=CC
- NAD(+) (MNXM8; chebi:57540), C21H26N7O14P2, charge -1, SMILES NC(=O)C1=CC=C[N+]([C@@H]2O[C@H](COP(=O)([O-])OP(=O)([O-])OC[C@H]3O[C@@H](N4C=NC5=C4N=CN=C5N)[C@H](O)[C@@H]3O)[C@@H](O)[C@H]2O)=C1
- Butyryl-ACP (n-C4:0ACP) (MNXM90458; biggM:butACP), C15H27N2O8PS*, charge -1, SMILES [*]OP(=O)([O-])OCC(C)(C)C(O)C(=O)NCCC(=O)NCCSC(=O)CCC
EC numbers: 2.3.1.-

The same reaction in each source database:
- BiGG EAR40_m (Enoyl-[acyl-carrier-protein] reductase (NADH) (C4:0 forming)(mitochondrial)): Nicotinamide adenine dinucleotide + Butyryl-ACP (n-C4:0ACP) = H+ + Nicotinamide adenine dinucleotide - reduced + But-2-enoyl-[acyl-carrier protein]
- BiGG EAR40x (Enoyl-[acyl-carrier-protein] reductase (NADH) (n-C4:0)): Butyryl-ACP (n-C4:0ACP) + Nicotinamide adenine dinucleotide = But-2-enoyl-[acyl-carrier protein] + H+ + Nicotinamide adenine dinucleotide - reduced
- BiGG EAR40x_1 (Enoyl-[acyl-carrier-protein] reductase (NADH) (n-C4:0)): Butyryl-ACP (n-C4:0ACP) + Nicotinamide adenine dinucleotide = But-2-enoyl-[acyl-carrier protein] + H+ + Nicotinamide adenine dinucleotide - reduced
